phycoerythrobilin biosynthesis II

4 reactions in ModelSEED biochemistry, ordered through shared intermediates.

1. (3Z)-phycoerythrobilin:ferredoxin oxidoreductase (from biliverdin IXalpha) (rxn25485): (3Z)-Phycoerythrobilin + 2 Oxidized-ferredoxins <=> 4 H+ + Biliverdin + 2 Reduced-ferredoxins. EC 1.3.7.6
2. unnamed reaction (rxn42901): 3 O2 + Heme + 9 H+ + 6 Reduced-ferredoxins <=> 3 H2O + CO + Biliverdin + Fe+2 + 6 Oxidized-ferredoxins. EC 1.14.15.20
3. unnamed reaction (rxn46726): (3Z)-Phycoerythrobilin <=> (2R,3E)-phycoerythrobilin. dG'0 0.0 +/- 0.0 kcal/mol (eQuilibrator)
4. unnamed reaction (rxn46771): (3Z)-Phycoerythrobilin + 4 Oxidized-ferredoxins <=> 4 H+ + Biliverdin + 4 Reduced-ferredoxins. EC 1.3.7.6

Classes: Cofactor, Prosthetic Group, Electron Carrier, and Vitamin Biosynthesis

Contains: heme degradation II